Curated chemical-gene interactions, Comparative Toxicogenomics Database
Organism: Oryctolagus cuniculus

Interactions in context:
- [the compound results in increased phosphorylation of PYGM protein] promotes the reaction [[PYGM protein results in increased reduction of arsenic acid] which results in increased chemical synthesis of arsenite] (PMID 17693425)

Compound: Sulfates (MeSH D013431)
